MNXR165544: aminoglycoside N(3)-acetyltransferase

Reaction: acetyl-CoA (MNXM1104266) + a 2-deoxystreptamine antibiotic (MNXM731631) = H(+) (MNXM1) + CoA (MNXM727276) + an N(3)-acetyl-2-deoxystreptamine antibiotic (MNXM738526)
Mass and charge balanced.
Compounds:
- acetyl-CoA (MNXM1104266; chebi:57288), C23H34N7O17P3S, charge -4, SMILES CC(=O)SCCNC(=O)CCNC(=O)[C@H](O)C(C)(C)COP(=O)([O-])OP(=O)([O-])OC[C@H]1O[C@@H](N2C=NC3=C2N=CN=C3N)[C@H](O)[C@@H]1OP(=O)([O-])[O-]
- a 2-deoxystreptamine antibiotic (MNXM731631; chebi:77452), C6H14N2O3*2, charge 2, SMILES [*]O[C@@H]1[C@@H](O)[C@H](O[*])[C@@H]([NH3+])C[C@H]1[NH3+]
- H(+) (MNXM1; mnx:PROTON), H, charge 1, SMILES [H+]
- CoA (MNXM727276; chebi:57287), C21H32N7O16P3S, charge -4, SMILES CC(C)(COP(=O)([O-])OP(=O)([O-])OC[C@H]1O[C@@H](N2C=NC3=C2N=CN=C3N)[C@H](O)[C@@H]1OP(=O)([O-])[O-])[C@@H](O)C(=O)NCCC(=O)NCCS
- an N(3)-acetyl-2-deoxystreptamine antibiotic (MNXM738526; chebi:57921), C8H15N2O4*2, charge 1, SMILES [*]O[C@@H]1[C@@H](O)[C@H](O[*])[C@@H](NC(C)=O)C[C@H]1[NH3+]
EC numbers: 2.3.1.81 (aminoglycoside N(3)-acetyltransferase)

The same reaction in each source database:
- Rhea 12665: a 2-deoxystreptamine antibiotic + acetyl-CoA = an N(3)-acetyl-2-deoxystreptamine antibiotic + CoA + H(+)
